MNXR129643: aldose reductase

Reaction: 6-Fluoro-D-sorbitol + NADP(+) = 6-Fluoro-D-glucose + NADPH
Not balanced or not checked.
Compounds:
- 6-Fluoro-D-sorbitol (MNXM164372; sabiorkM:25286)
- NADP(+) (MNXM5; chebi:58349), C21H25N7O17P3, charge -3, SMILES NC(=O)C1=CC=C[N+]([C@@H]2O[C@H](COP(=O)([O-])OP(=O)([O-])OC[C@H]3O[C@@H](N4C=NC5=C4N=CN=C5N)[C@H](OP(=O)([O-])[O-])[C@@H]3O)[C@@H](O)[C@H]2O)=C1
- 6-Fluoro-D-glucose (MNXM166634; sabiorkM:25185), C6H11FO6, charge 0, SMILES O=C[C@H](O)[C@@H](O)[C@H](O)[C@H](O)[C@H](O)F
- NADPH (MNXM738702; chebi:57783), C21H26N7O17P3, charge -4, SMILES NC(=O)C1=CN([C@@H]2O[C@H](COP(=O)([O-])OP(=O)([O-])OC[C@H]3O[C@@H](N4C=NC5=C4N=CN=C5N)[C@H](OP(=O)([O-])[O-])[C@@H]3O)[C@@H](O)[C@H]2O)C=CC1
EC numbers: 1.1.1.21 (aldose reductase)

The same reaction in each source database:
- SABIO-RK 10356: H+ + NADPH + 6-Fluoro-D-glucose = NADP+ + 6-Fluoro-D-sorbitol
